2-(9Z-octadecenoyl)-glycerol + dodecanoyl-CoA = 1-dodecanoyl-2-(9Z-octadecenoyl)-glycerol + CoA
Rhea reaction RHEA:77275

Left side:
- 2-(9Z-octadecenoyl)-glycerol [2-oleoylglycerol]: CHEBI:73990; formula C21H40O4, charge 0; SMILES CCCCCCCC/C=C\CCCCCCCC(=O)OC(CO)CO
- dodecanoyl-CoA [lauroyl-CoA(4−)]: CHEBI:57375; formula C33H54N7O17P3S, charge -4; SMILES CCCCCCCCCCCC(=O)SCCNC(=O)CCNC(=O)[C@H](O)C(C)(C)COP(=O)([O-])OP(=O)([O-])OC[C@H]1O[C@@H](n2cnc3c(N)ncnc32)[C@H](O)[C@@H]1OP(=O)([O-])[O-]
Right side:
- 1-dodecanoyl-2-(9Z-octadecenoyl)-glycerol [1-lauroyl-2-oleoylglycerol]: CHEBI:75579; formula C33H62O5, charge 0; SMILES CCCCCCCC/C=C\CCCCCCCC(=O)OC(CO)COC(=O)CCCCCCCCCCC
- CoA [coenzyme A(4−)]: CHEBI:57287; formula C21H32N7O16P3S, charge -4; SMILES CC(C)(COP(=O)([O-])OP(=O)([O-])OC[C@H]1O[C@@H](n2cnc3c(N)ncnc32)[C@H](O)[C@@H]1OP(=O)([O-])[O-])[C@@H](O)C(=O)NCCC(=O)NCCS
Reaction SMILES (left to right): CCCCCCCC/C=C\CCCCCCCC(=O)OC(CO)CO.CCCCCCCCCCCC(=O)SCCNC(=O)CCNC(=O)[C@H](O)C(C)(C)COP(=O)([O-])OP(=O)([O-])OC[C@H]1O[C@@H](N2C=NC3=C2N=CN=C3N)[C@H](O)[C@@H]1OP(=O)([O-])[O-]>>CCCCCCCC/C=C\CCCCCCCC(=O)OC(CO)COC(=O)CCCCCCCCCCC.CC(C)(COP(=O)([O-])OP(=O)([O-])OC[C@H]1O[C@@H](N2C=NC3=C2N=CN=C3N)[C@H](O)[C@@H]1OP(=O)([O-])[O-])[C@@H](O)C(=O)NCCC(=O)NCCS
Status: approved, chemically balanced.
Gene Ontology function: GO:0003846 2-acylglycerol O-acyltransferase activity
Specific form of: a 2-acylglycerol + an acyl-CoA = a 1,2-diacylglycerol + CoA (RHEA:16741)

Enzymes curated in Swiss-Prot (5 proteins, 3 organisms):
- Homo sapiens (Human): MOGAT2, 2-acylglycerol O-acyltransferase 2 (Q3SYC2; physiological direction left-to-right; experimental; PMID:12621063); MOGAT1, 2-acylglycerol O-acyltransferase 1 (Q96PD6; physiological direction left-to-right; by similarity)
- Mus musculus (Mouse): Mogat2, 2-acylglycerol O-acyltransferase 2 (Q80W94; physiological direction left-to-right; experimental; PMID:12730219); Mogat1, 2-acylglycerol O-acyltransferase 1 (Q91ZV4; physiological direction left-to-right; experimental; PMID:12621063)
- Bos taurus (Bovine): MOGAT1, 2-acylglycerol O-acyltransferase 1 (Q70VZ7; physiological direction left-to-right; by similarity)

Literature: PMID:12621063
